Reaction: 14 diphosphate (MNXM11) + 27 CO2 (MNXM13) + 47 2dmmq7 (MNXM90597) = 14 all-trans-octaprenyl diphosphate (MNXM1372305) + 37 1,4-dihydroxy-2-naphthoate (MNXM552)
Not balanced or not checked.

The same reaction in each source database:
- ModelSEED: 37 1-4-Dihydroxy-2-naphthoate + 14 Farnesylfarnesylgeraniol = 27 CO2 + 14 PPi + 135 H+ + 47 2dmmq7

Names: R_R05617_c

Source identifiers: ModelSEED rxn31476
MetaNetX MNXR179820
